HMGB1 mediated neuroinflammatory response in TBI
HMGB1-Mediated Neuroinflammatory Responses in Brain Injuries: Potential Mechanisms and Therapeutic Opportunities. Yam Nath Paudel, et al. Int J Mol Sci. 2020 Jul;21(13):4609. PMC7370155, F1

HMGB1 mediated neuroinflammatory response in TBI. TBI induces nucleocytoplasmic translocation of HMGB1 resulting into the release of HMGB1 in extracellular milieu. The extracellular HMGB1 may be partially oxidized at the two cysteine residues generating the disulfide form of HMGB1. The disulfide HMGB1 further binds to its prominent receptor system such as TLR4 and RAGE which in turn interacts with MD-2 and initiates the MyD88 dependent pathway. It also binds to Ras to initiate the ERK pathway, respectively. HMGB1-TLR4 axis can activate NF-κB signaling both directly and through TRAF6. These pathways ultimately interact with the NF-κB lead to the generation of neuroinflammatory response by producing several pro-inflammatory cytokines (TNF-α, IL-1β, and IL-6). In this way, HMGB1 might mediate the TBI-induced secondary injury where HMGB1 is understood to amplify vicious neuroinflammation, M1 polarization, apoptosis, oxidative damage, cerebral edema, increased BBB permeability. TBI, Traumatic brain injury; HMGB1, High mobility group box 1; TLR4, Toll-like receptor 4; MD-2, Myeloid differentiation factor-2; MyD88, Myeloid differentiation response protein 88; ERK, Extracellular signal-related kinase; NF-κB, Nuclear factor κ light chain enhancer of activated B cells; TNF-α, Tumor necrosis factor-α; IL, Interleukin; BBB, Blood–brain barrier; TRAF6, TNF receptor-associated factor 6.

Automatic matches of the figure's words to Homo sapiens gene names (unchecked): HMGB1, TLR2, TLR4, MYD88, IL1B, TIRAP, BAX, TRAF6
